# Calcium-activated potassium channel subunit alpha-1 (gene KCNMA1, UniProt Q08460, HMDBP13658); also called BK channel, BKCA alpha, Calcium-activated potassium channel, subfamily M subunit alpha-1, K(VCA)alpha, KCa1.1, Maxi K channel, Slo-alpha, Slo1, Slowpoke homolog, MaxiK, mSlo1, Slo homolog, mSlo

Organism: Mus musculus
Specific function: Potassium channel activated by both membrane depolarization or increase in cytosolic Ca(2+) that mediates export of K(+). It is also activated by the concentration of cytosolic Mg(2+). Its activation dampens the excitatory events that elevate the cytosolic Ca(2+) concentration and/or depolarize the cell membrane. It therefore contributes to repolarization of the membrane potential. Plays a key role in controlling excitability in a number of systems, such as regulation of the contraction of smooth muscle, the tuning of hair cells in the cochlea, regulation of transmitter release, and innate immunity. In smooth muscles, its activation by high level of Ca(2+), caused by ryanodine receptors in the sarcoplasmic reticulum, regulates the membrane potential. In cochlea cells, its number and kinetic properties partly determine the characteristic frequency of each hair cell and thereby helps to establish a tonotopic map. Kinetics of KCNMA1 channels are determined by alternative splicing, phosphorylation status and its combination with modulating beta subunits. Highly sensitive to both iberiotoxin (IbTx) and charybdotoxin (CTX).
Domains: Ion_trans (PF00520), BK_channel_a (PF03493)

## Associated metabolites
Iberiotoxin; ryanodine

## Pathways
cGMP-PKG signaling pathway (map04022); Insulin secretion (map04911); Pancreatic secretion (map04972); Renin secretion (map04924); Salivary secretion (map04970); Vascular smooth muscle contraction (map04270)

## Gene Ontology
Biological process: cellular potassium ion homeostasis; vasodilation; adult walking behavior; regulation of membrane potential; response to osmotic stress; relaxation of vascular smooth muscle; positive regulation of neuron apoptotic process; potassium ion transport; locomotor rhythm; neuronal action potential; cell maturation; blood vessel diameter maintenance; eye blink reflex; inner ear auditory receptor cell differentiation; micturition; negative regulation of cell volume; negative regulation of small intestine smooth muscle contraction; regulation of aldosterone metabolic process; regulation of ion transmembrane transport; response to carbon monoxide; response to corticosteroid; saliva secretion; smooth muscle contraction involved in micturition; neuromuscular process controlling balance; positive regulation of apoptotic process; sensory perception of sound; response to hypoxia; response to calcium ion; synaptic transmission; response to pH; response to estrogen stimulus; circadian rhythm
Cellular component: presynaptic active zone membrane; perinuclear region of cytoplasm; integral component of presynaptic active zone membrane; external side of plasma membrane; apical plasma membrane; neuronal cell body; postsynaptic membrane; dendrite; plasma membrane; endoplasmic reticulum; cytoplasm; voltage-gated potassium channel complex; caveola; terminal button; integral to membrane; protein-containing complex; glutamatergic synapse
Molecular function: protein-containing complex binding; potassium channel activity; calcium-activated potassium channel activity; actin binding; ligand-gated ion channel activity involved in regulation of presynaptic membrane potential; identical protein binding; large conductance calcium-activated potassium channel activity; metal ion binding; voltage-gated potassium channel activity

## References
PMID 7987297, PMID 10804197, PMID 21183079, PMID 7687074, PMID 16341213, PMID 10517674, PMID 11112549, PMID 12149279, PMID 12192410, PMID 12192411, PMID 22935415